Organism: Escherichia coli O127:H6 (strain E2348/69 / EPEC)

Member: Anhydro-N-acetylmuramic acid kinase, gene anmK (E2348C_1727), UniProt B7URY1, EC 2.7.1.170
  1,6-anhydro-N-acetyl-beta-muramate + ATP + H2O = N-acetyl-D-muramate 6-phosphate + ADP + H(+) [RHEA:24952]
  Function: Catalyzes the specific phosphorylation of 1,6-anhydro-N-acetylmuramic acid (anhMurNAc) with the simultaneous cleavage of the 1,6-anhydro ring, generating MurNAc-6-P. Is required for the utilization of anhMurNAc either imported from the medium or derived from its own cell wall murein, and thus plays a role in cell wall recycling.
  Evidence for the pathway: by sequence model
Member: N-acetylmuramic acid 6-phosphate etherase, gene murQ (E2348C_2613), UniProt B7UGC8, EC 4.2.1.126
  N-acetyl-D-muramate 6-phosphate + H2O = N-acetyl-D-glucosamine 6-phosphate + (R)-lactate [RHEA:26410]
  Function: Specifically catalyzes the cleavage of the D-lactyl ether substituent of MurNAc 6-phosphate, producing GlcNAc 6-phosphate and D-lactate. Together with AnmK, is also required for the utilization of anhydro-N-acetylmuramic acid (anhMurNAc) either imported from the medium or derived from its own cell wall murein, and thus plays a role in cell wall recycling.
  Evidence for the pathway: by sequence model

Pathway: 1,6-anhydro-N-acetylmuramate degradation (amino-sugar metabolism) in Escherichia coli O127:H6 (strain E2348/69 / EPEC).
